Transcription factor: ZNF281 (zinc finger protein 281)
Organism: Homo sapiens
Source: CollecTRI
Content: signed transcription factor to target gene interactions collected from curated and text-mined resources

Targets with no sign in the literature, counted as activated by default (4):
- VIM (vimentin): ExTRI; PMID 12771217
- NANOG (Nanog homeobox): ExTRI, GEREDB, NTNU curated; PMID 18757296, 21915945
- ODC1 (ornithine decarboxylase 1): ExTRI; PMID 10448078
- ZNF281 (zinc finger protein 281): ExTRI; PMID 21915945
